One subsystem of iML1515, a genome-scale metabolic model of Escherichia coli str. K-12 substr. MG1655: 9 reactions and 10 genes.

1. Methylglyoxal synthase, EC 4.2.3.3
   Dihydroxyacetone phosphate => Methylglyoxal + Phosphate  (cytosol)
   Genes: mgsA

2. Lactoylglutathione lyase, EC 4.4.1.5
   Reduced glutathione + Methylglyoxal => (R)-S-Lactoylglutathione  (cytosol)
   Genes: gloA

3. Hydroxyacylglutathione hydrolase, EC 3.1.2.6
   H2O + (R)-S-Lactoylglutathione => Reduced glutathione + H+ + D-Lactate  (cytosol)
   Genes: gloB

4. Glyoxalase III, EC 4.2.1.130
   H2O + Methylglyoxal => H+ + D-Lactate  (cytosol)
   Genes: hchA

5. Aldose reductase (methylglyoxal), EC 1.1.1.-
   H+ + Methylglyoxal + NADPH => Acetol cytosol + NADP+  (cytosol)
   Genes: dkgA or dkgB or yeaE or gpr

6. L-Lactaldehyde:NADP+ 1-oxidoreductase, EC 1.1.1.283, 1.2.1.49
   H+ + Methylglyoxal + NADPH => L-Lactaldehyde + NADP+  (cytosol)

7. D-Lactaldehyde:NAD+ 1-oxidoreductase, EC 1.1.1.79, 1.1.1.78
   H+ + Methylglyoxal + NADH => D-Lactaldehyde + NAD+  (cytosol)
   Genes: gldA

8. Aldose reductase (methylglyoxal) (nadh)
   H+ + Methylglyoxal + NADH => Acetol cytosol + NAD+  (cytosol)
   Genes: ydjG

9. Aminoacetone:oxygen oxidoreductase(deaminating)(flavin-containing), EC 1.4.3.4, 1.4.3.21, 1.4.3.6
   Aminoacetone + H2O + O2 => Hydrogen peroxide + Methylglyoxal + Ammonium  (cytosol)

Subsystem: Methylglyoxal Metabolism